Curated chemical-gene interactions, Comparative Toxicogenomics Database (part 2 of 6)
Organism: Danio rerio

- [the compound results in increased abundance of Particulate Matter] which results in decreased expression of CEBPB mRNA (PMID 34057650)
- [the compound results in increased abundance of Particulate Matter] which results in decreased expression of CEL.1 protein (PMID 34057650)
- [the compound results in increased abundance of Particulate Matter] which results in increased expression of CEL.1 mRNA (PMID 36371460)
- [the compound results in increased abundance of Particulate Matter] which results in decreased expression of CELA1.3 protein (PMID 34057650)
- [the compound results in increased abundance of Particulate Matter] which results in decreased expression of CELA1.4 protein (PMID 34057650)
- [the compound results in increased abundance of Particulate Matter] which results in decreased expression of CELA1.6 protein (PMID 34057650)
- [the compound results in increased abundance of Particulate Matter] which results in increased expression of CELA1.6 mRNA (PMID 34057650, 36371460)
- [the compound results in increased abundance of Particulate Matter] which results in increased expression of CES2B protein (PMID 34057650)
- [the compound results in increased abundance of Particulate Matter] which results in increased expression of CFAP100 mRNA (PMID 34057650)
- [the compound results in increased abundance of Particulate Matter] which results in increased expression of CFAP298 mRNA (PMID 34057650)
- [the compound results in increased abundance of Particulate Matter] which results in decreased expression of CFD protein (PMID 34057650)
- [the compound results in increased abundance of Particulate Matter] which results in increased expression of CFL1L mRNA (PMID 36371460)
- [the compound results in increased abundance of Particulate Matter] which results in decreased expression of CHADLB mRNA (PMID 34057650)
- [the compound results in increased abundance of Particulate Matter] which results in decreased expression of CHADLB protein (PMID 34057650)
- [the compound results in increased abundance of Particulate Matter] which results in decreased expression of CHGA protein (PMID 34057650)
- [the compound results in increased abundance of Particulate Matter] which results in decreased expression of CHIA.1 protein (PMID 34057650)
- [the compound results in increased abundance of Particulate Matter] which results in decreased expression of CHIA.2 protein (PMID 34057650)
- [the compound results in increased abundance of Particulate Matter] which results in increased expression of CHIA.2 mRNA (PMID 34057650, 36371460)
- [the compound results in increased abundance of Particulate Matter] which results in decreased expression of CHMP1A protein (PMID 34057650)
- [the compound results in increased abundance of Particulate Matter] which results in increased expression of CHRNA4B mRNA (PMID 34057650)
- [the compound results in increased abundance of Particulate Matter] which results in decreased expression of CHRNB3B mRNA (PMID 34057650)
- [the compound results in increased abundance of Particulate Matter] which results in decreased expression of CKMT2A mRNA (PMID 34057650)
- [the compound results in increased abundance of Particulate Matter] which results in decreased expression of CKMT2A protein (PMID 34057650)
- [the compound results in increased abundance of Particulate Matter] which results in decreased expression of CLRN1 mRNA (PMID 34057650)
- [the compound results in increased abundance of Particulate Matter] which results in increased expression of CMBL protein (PMID 34057650)
- [the compound results in increased abundance of Particulate Matter] which results in decreased expression of CMLC1 protein (PMID 34057650)
- [the compound results in increased abundance of Particulate Matter] which results in decreased expression of CNGA1A mRNA (PMID 34057650)
- [the compound results in increased abundance of Particulate Matter] which results in decreased expression of CNMD protein (PMID 34057650)
- [the compound results in increased abundance of Particulate Matter] which results in decreased expression of CNRIP1A protein (PMID 34057650)
- [the compound results in increased abundance of Particulate Matter] which results in decreased expression of COG7 protein (PMID 34057650)
- [the compound results in increased abundance of Particulate Matter] which results in increased expression of COL10A1A mRNA (PMID 36371460)
- [the compound results in increased abundance of Particulate Matter] which results in decreased expression of COL11A1A protein (PMID 34057650)
- [the compound results in increased abundance of Particulate Matter] which results in decreased expression of COL11A2 protein (PMID 34057650)
- [the compound results in increased abundance of Particulate Matter] which results in decreased expression of COL1A1A protein (PMID 34057650)
- [the compound results in increased abundance of Particulate Matter] which results in decreased expression of COL28A1A protein (PMID 34057650)
- [the compound results in increased abundance of Particulate Matter] which results in decreased expression of COL2A1A protein (PMID 34057650)
- [the compound results in increased abundance of Particulate Matter] which results in decreased expression of COL2A1B protein (PMID 34057650)
- [the compound results in increased abundance of Particulate Matter] which results in decreased expression of COL9A1A protein (PMID 34057650)
- [the compound results in increased abundance of Particulate Matter] which results in decreased expression of COL9A1B protein (PMID 34057650)
- [the compound results in increased abundance of Particulate Matter] which results in decreased expression of COL9A2 protein (PMID 34057650)
- [the compound results in increased abundance of Particulate Matter] which results in decreased expression of COL9A3 protein (PMID 34057650)
- [the compound results in increased abundance of Particulate Matter] which results in decreased expression of COMTD1 protein (PMID 34057650)
- [the compound results in increased abundance of Particulate Matter] which results in decreased expression of COPS5 protein (PMID 34057650)
- [the compound results in increased abundance of Particulate Matter] which results in increased expression of COX17 mRNA (PMID 34057650)
- [the compound results in increased abundance of Particulate Matter] which results in decreased expression of COX5B2 protein (PMID 34057650)
- [the compound results in increased abundance of Particulate Matter] which results in decreased expression of COX7A2A protein (PMID 34057650)
- [the compound results in increased abundance of Particulate Matter] which results in decreased expression of COX7B mRNA (PMID 36371460)
- [the compound results in increased abundance of Particulate Matter] which results in decreased expression of COX8A mRNA (PMID 36371460)
- [the compound results in increased abundance of Particulate Matter] which results in decreased expression of CPA1 protein (PMID 34057650)
- [the compound results in increased abundance of Particulate Matter] which results in decreased expression of CPA4 protein (PMID 34057650)
- [the compound results in increased abundance of Particulate Matter] which results in increased expression of CPA4 mRNA (PMID 36371460)
- [the compound results in increased abundance of Particulate Matter] which affects the expression of CPA5 mRNA (PMID 36371460)
- [the compound results in increased abundance of Particulate Matter] which results in increased expression of CPA5 mRNA (PMID 34057650)
- [the compound results in increased abundance of Particulate Matter] which results in decreased expression of CPB1 protein (PMID 34057650)
- [the compound results in increased abundance of Particulate Matter] which results in increased expression of CPB1 mRNA (PMID 36371460)
- [the compound results in increased abundance of Particulate Matter] which results in decreased expression of CPLX2 mRNA (PMID 34057650)
- [the compound results in increased abundance of Particulate Matter] which results in decreased expression of CPLX2 protein (PMID 34057650)
- [the compound results in increased abundance of Particulate Matter] which results in decreased expression of CPLX3B protein (PMID 34057650)
- [the compound results in increased abundance of Particulate Matter] which results in decreased expression of CPLX4A protein (PMID 34057650)
- [the compound results in increased abundance of Particulate Matter] which results in decreased expression of CPLX4C mRNA (PMID 34057650)
- [the compound results in increased abundance of Particulate Matter] which results in decreased expression of CRACR2B mRNA (PMID 34057650)
- [the compound results in increased abundance of Particulate Matter] which results in increased expression of CRFB12 mRNA (PMID 34057650)
- [the compound results in increased abundance of Particulate Matter] which results in increased expression of CROT protein (PMID 34057650)
- [the compound results in increased abundance of Particulate Matter] which results in decreased expression of CRP2 protein (PMID 34057650)
- [the compound results in increased abundance of Particulate Matter] which results in increased expression of CRP3 mRNA (PMID 34057650)
- [the compound results in increased abundance of Particulate Matter] which results in increased expression of CRY1B mRNA (PMID 34057650)
- [the compound results in increased abundance of Particulate Matter] which results in increased expression of CRY2 mRNA (PMID 34057650)
- [the compound results in increased abundance of Particulate Matter] which results in decreased expression of CRY3B mRNA (PMID 34057650)
- [the compound results in increased abundance of Particulate Matter] which results in increased expression of CRY5 mRNA (PMID 34057650)
- [the compound results in increased abundance of Particulate Matter] which results in decreased expression of CRYAA mRNA (PMID 34057650)
- [the compound results in increased abundance of Particulate Matter] which results in decreased expression of CRYAA protein (PMID 34057650)
- [the compound results in increased abundance of Particulate Matter] which results in decreased expression of CRYBA1A protein (PMID 34057650)
- [the compound results in increased abundance of Particulate Matter] which results in decreased expression of CRYBA1B mRNA (PMID 34057650)
- [the compound results in increased abundance of Particulate Matter] which results in decreased expression of CRYBA1L1 mRNA (PMID 34057650)
- [the compound results in increased abundance of Particulate Matter] which results in decreased expression of CRYBA1L1 protein (PMID 34057650)
- [the compound results in increased abundance of Particulate Matter] which results in decreased expression of CRYBA4 mRNA (PMID 34057650)
- [the compound results in increased abundance of Particulate Matter] which results in decreased expression of CRYBB1L2 mRNA (PMID 34057650)
- [the compound results in increased abundance of Particulate Matter] which results in decreased expression of CRYBGX protein (PMID 34057650)
- [the compound results in increased abundance of Particulate Matter] which results in increased expression of CRY-DASH mRNA (PMID 34057650)
- [the compound results in increased abundance of Particulate Matter] which results in decreased expression of CRYGMX mRNA (PMID 34057650)
- [the compound results in increased abundance of Particulate Matter] which results in decreased expression of CRYGMX protein (PMID 34057650)
- [the compound results in increased abundance of Particulate Matter] which results in decreased expression of CRYGMXL2 mRNA (PMID 34057650)
- [the compound results in increased abundance of Particulate Matter] which results in increased expression of CSF1B mRNA (PMID 34057650)
- [the compound results in increased abundance of Particulate Matter] which results in increased expression of CST14B.2 mRNA (PMID 36371460)
- [the compound results in increased abundance of Particulate Matter] which results in decreased expression of CST3 protein (PMID 34057650)
- [the compound results in increased abundance of Particulate Matter] which results in decreased expression of CTBP2A protein (PMID 34057650)
- [the compound results in increased abundance of Particulate Matter] which results in decreased expression of CTNND2A protein (PMID 34057650)
- [the compound results in increased abundance of Particulate Matter] which results in increased expression of CTRB.1 mRNA (PMID 36371460)
- [the compound results in increased abundance of Particulate Matter] which results in decreased expression of CTRB1 protein (PMID 34057650)
- [the compound results in increased abundance of Particulate Matter] which results in increased expression of CTRB1 mRNA (PMID 34057650)
- [the compound results in increased abundance of Particulate Matter] which results in increased expression of CTRB.2 mRNA (PMID 36371460)
- [the compound results in increased abundance of Particulate Matter] which affects the expression of CTRB.3 mRNA (PMID 36371460)
- [the compound results in increased abundance of Particulate Matter] which results in decreased expression of CTRB.3 protein (PMID 34057650)
- [the compound results in increased abundance of Particulate Matter] which results in increased expression of CTRB.3 mRNA (PMID 34057650)
- [the compound results in increased abundance of Particulate Matter] which results in decreased expression of CTRL protein (PMID 34057650)
- [the compound results in increased abundance of Particulate Matter] which results in increased expression of CTRL mRNA (PMID 34057650, 36371460)
- [the compound results in increased abundance of Particulate Matter] which results in increased expression of CTSL.1 mRNA (PMID 34057650)
- [the compound results in increased abundance of Particulate Matter] which results in increased expression of CTSS2.2 mRNA (PMID 34057650)
- [the compound results in increased abundance of Particulate Matter] which results in decreased expression of CTTNBP2NLB mRNA (PMID 34057650)
- [the compound results in increased abundance of Particulate Matter] which results in decreased expression of CXCR4B mRNA (PMID 36371460)
- [the compound results in increased abundance of Particulate Matter] which results in increased expression of CXL34B.11 mRNA (PMID 34057650)
- [the compound results in increased abundance of Particulate Matter] which results in increased expression of CYB5A mRNA (PMID 34057650)
- [the compound results in increased abundance of Particulate Matter] which results in increased expression of CYB5A protein (PMID 34057650)
- [the compound results in increased abundance of Particulate Matter] which results in decreased expression of CYP17A1 mRNA (PMID 34057650)
- CYP1A gene mutant form results in increased susceptibility to the compound (PMID 34057650)
- [the compound results in increased abundance of Particulate Matter] which results in increased expression of CYP1A mRNA (PMID 34057650, 36371460)
- [the compound results in increased abundance of Particulate Matter] which results in increased expression of CYP1A protein (PMID 34057650)
- [the compound results in increased abundance of Particulate Matter] which results in increased expression of CYP1B1 mRNA (PMID 34057650)
- [the compound results in increased abundance of Particulate Matter] which results in increased expression of CYP1C1 protein (PMID 34057650)
- [the compound results in increased abundance of Particulate Matter] which results in increased expression of CYP1C2 mRNA (PMID 34057650)
- [the compound results in increased abundance of Particulate Matter] which results in increased expression of CYP2AA12 mRNA (PMID 34057650)
- [the compound results in increased abundance of Particulate Matter] which results in decreased expression of CYP2AA3 mRNA (PMID 34057650)
- [the compound results in increased abundance of Particulate Matter] which results in increased expression of CYP2AA6 protein (PMID 34057650)
- [the compound results in increased abundance of Particulate Matter] which results in decreased expression of CYP2AA8 mRNA (PMID 34057650)
- [the compound results in increased abundance of Particulate Matter] which results in increased expression of CYP2AA9 protein (PMID 34057650)
- [the compound results in increased abundance of Particulate Matter] which results in increased expression of CYP2K16 mRNA (PMID 34057650)
- [the compound results in increased abundance of Particulate Matter] which results in increased expression of CYP2K18 mRNA (PMID 34057650)
- [the compound results in increased abundance of Particulate Matter] which results in increased expression of CYP2N13 mRNA (PMID 34057650)
- [the compound results in increased abundance of Particulate Matter] which results in increased expression of CYP2Y3 mRNA (PMID 34057650)
- [the compound results in increased abundance of Particulate Matter] which results in increased expression of CYP2Y3 protein (PMID 34057650)
- [the compound results in increased abundance of Particulate Matter] which results in increased expression of CYP3A65 mRNA (PMID 34057650, 36371460)
- [the compound results in increased abundance of Particulate Matter] which results in increased expression of CYP3A65 protein (PMID 34057650)
- [the compound results in increased abundance of Particulate Matter] which results in increased expression of CYP46A1.3 mRNA (PMID 34057650)
- [the compound results in increased abundance of Particulate Matter] which results in decreased expression of CYT1 protein (PMID 34057650)
- [the compound results in increased abundance of Particulate Matter] which results in decreased expression of CYT1L mRNA (PMID 36371460)
- [the compound results in increased abundance of Particulate Matter] which results in decreased expression of CYT1L protein (PMID 34057650)
- [the compound results in increased abundance of Particulate Matter] which results in increased expression of CYTB protein (PMID 34057650)
- [the compound results in increased abundance of Particulate Matter] which results in increased expression of DAO.1 protein (PMID 34057650)
- [the compound results in increased abundance of Particulate Matter] which results in decreased expression of DAO.2 mRNA (PMID 34057650)
- [the compound results in increased abundance of Particulate Matter] which results in increased expression of DBPA mRNA (PMID 34057650)
- [the compound results in increased abundance of Particulate Matter] which results in increased expression of DBPB mRNA (PMID 34057650)
- [the compound results in increased abundance of Particulate Matter] which results in decreased expression of DCLK1A protein (PMID 34057650)
- [the compound results in increased abundance of Particulate Matter] which results in increased expression of DDB2 mRNA (PMID 34057650)
- [the compound results in increased abundance of Particulate Matter] which results in decreased expression of DDT protein (PMID 34057650)
- [the compound results in increased abundance of Particulate Matter] which results in decreased expression of DDX39AB protein (PMID 34057650)
- [the compound results in increased abundance of Particulate Matter] which results in decreased expression of DDX39B protein (PMID 34057650)
- [the compound results in increased abundance of Particulate Matter] which results in decreased expression of DEAF1 mRNA (PMID 34057650)
- [the compound results in increased abundance of Particulate Matter] which results in decreased expression of DENND10 protein (PMID 34057650)
- [the compound results in increased abundance of Particulate Matter] which results in increased expression of DHRS13A.2 protein (PMID 34057650)
- [the compound results in increased abundance of Particulate Matter] which results in increased expression of DHRS13L1 mRNA (PMID 34057650)
- [the compound results in increased abundance of Particulate Matter] which results in increased expression of DHRS13L1 protein (PMID 34057650)
- [the compound results in increased abundance of Particulate Matter] which results in increased expression of DIMT1L mRNA (PMID 34057650)
- [the compound results in increased abundance of Particulate Matter] which results in decreased expression of DMRT2B mRNA (PMID 34057650)
- [the compound results in increased abundance of Particulate Matter] which results in increased expression of DNPH1 mRNA (PMID 34057650)
- [the compound results in increased abundance of Particulate Matter] which results in decreased expression of DPYS protein (PMID 34057650)
- [the compound results in increased abundance of Particulate Matter] which results in decreased expression of DPYSL3 protein (PMID 34057650)
- [the compound results in increased abundance of Particulate Matter] which results in decreased expression of DPYSL5B protein (PMID 34057650)
- [the compound results in increased abundance of Particulate Matter] which results in decreased expression of DRD4A mRNA (PMID 34057650)
- [the compound results in increased abundance of Particulate Matter] which results in decreased expression of DSG2.1 protein (PMID 34057650)
- [the compound results in increased abundance of Particulate Matter] which results in increased expression of DUSP22B mRNA (PMID 34057650)
- [the compound results in increased abundance of Particulate Matter] which results in increased expression of DUSP23B mRNA (PMID 34057650)
- [the compound results in increased abundance of Particulate Matter] which results in decreased expression of DYNLRB1 protein (PMID 34057650)
- [the compound results in increased abundance of Particulate Matter] which results in decreased expression of ECHDC3 protein (PMID 34057650)
- [the compound results in increased abundance of Particulate Matter] which results in increased expression of EDN1 mRNA (PMID 34057650)
- [the compound results in increased abundance of Particulate Matter] which results in increased expression of EEF1DA mRNA (PMID 36371460)
- [the compound results in increased abundance of Particulate Matter] which results in decreased expression of EFHD1 mRNA (PMID 36371460)
- [the compound results in increased abundance of Particulate Matter] which results in decreased expression of EFHD1 protein (PMID 34057650)
- [the compound results in increased abundance of Particulate Matter] which results in decreased expression of EFTUD2 protein (PMID 34057650)
- [the compound results in increased abundance of Particulate Matter] which results in decreased expression of EIF3JA protein (PMID 34057650)
- [the compound results in increased abundance of Particulate Matter] which affects the expression of ELA2 mRNA (PMID 36371460)
- [the compound results in increased abundance of Particulate Matter] which results in decreased expression of ELA2 protein (PMID 34057650)
- [the compound results in increased abundance of Particulate Matter] which results in increased expression of ELA2 mRNA (PMID 34057650)
- [the compound results in increased abundance of Particulate Matter] which affects the expression of ELA2L mRNA (PMID 36371460)
- [the compound results in increased abundance of Particulate Matter] which results in decreased expression of ELA2L protein (PMID 34057650)
- [the compound results in increased abundance of Particulate Matter] which results in increased expression of ELA2L mRNA (PMID 34057650)
- [the compound results in increased abundance of Particulate Matter] which affects the expression of ELA3L mRNA (PMID 36371460)
- [the compound results in increased abundance of Particulate Matter] which results in decreased expression of ELA3L protein (PMID 34057650)
- [the compound results in increased abundance of Particulate Matter] which results in increased expression of ELA3L mRNA (PMID 34057650)
- [the compound results in increased abundance of Particulate Matter] which results in increased expression of ELAVL4 mRNA (PMID 36371460)
- [the compound results in increased abundance of Particulate Matter] which results in increased expression of ELNA mRNA (PMID 34057650)
- [the compound results in increased abundance of Particulate Matter] which results in decreased expression of ELOVL4B mRNA (PMID 34057650)
- [the compound results in increased abundance of Particulate Matter] which results in increased expression of ELOVL8B mRNA (PMID 34057650)
- [the compound results in increased abundance of Particulate Matter] which results in increased expression of ENAM mRNA (PMID 34057650)
- [the compound results in increased abundance of Particulate Matter] which results in decreased expression of ENO1B protein (PMID 34057650)
- [the compound results in increased abundance of Particulate Matter] which results in decreased expression of ENSAB protein (PMID 34057650)
- [the compound results in increased abundance of Particulate Matter] which results in increased expression of ENTPD8 mRNA (PMID 34057650)
- [the compound results in increased abundance of Particulate Matter] which results in increased expression of EPDL1 protein (PMID 34057650)
- [the compound results in increased abundance of Particulate Matter] which results in decreased expression of EPS15L1A protein (PMID 34057650)
- [the compound results in increased abundance of Particulate Matter] which results in decreased expression of EPYC protein (PMID 34057650)
- [the compound results in increased abundance of Particulate Matter] which results in decreased expression of ERCC6L protein (PMID 34057650)
- [the compound results in increased abundance of Particulate Matter] which results in decreased expression of ERP27 protein (PMID 34057650)
- [the compound results in increased abundance of Particulate Matter] which results in increased expression of EXD2 protein (PMID 34057650)
- [the compound results in increased abundance of Particulate Matter] which results in increased expression of EXOSC1 mRNA (PMID 34057650)
- [the compound results in increased abundance of Particulate Matter] which results in decreased expression of F10 protein (PMID 34057650)
- [the compound results in increased abundance of Particulate Matter] which results in decreased expression of F13A1B protein (PMID 34057650)
- [the compound results in increased abundance of Particulate Matter] which results in decreased expression of F8A protein (PMID 34057650)
- [the compound results in increased abundance of Particulate Matter] which results in decreased expression of FABP10A mRNA (PMID 36371460)
- [the compound results in increased abundance of Particulate Matter] which results in increased expression of FABP10A mRNA (PMID 34057650)

Compound: Vehicle Emissions (MeSH D001335)
